# phrixotoxin 2
Type: peptide

Targets:
- Kv4.2 [Kcnd2] (channel blocker; pIC50 7.1-8.3; mouse; PMID 15096626, 22615428)
- Kv4.3 [Kcnd3] (channel blocker; pIC50 7.0; mouse; PMID 17016508, 17220193)
- Kv4.3 [Kcnd3] (channel blocker; pIC50 7.1-8.7; rat; PMID 10973847)